A compound

## Properties
Formula: C10H8O6
Exact mass: 224.0321
Mol weight: 224.17

## Reactions
Fraxetin + [Reduced NADPH---hemoprotein reductase] + Oxygen <=> this compound + [Oxidized NADPH---hemoprotein reductase] + H2O (R12223, EC 1.14.14.164)

## Pathways
Biosynthesis of various plant secondary metabolites (map00999)
Biosynthesis of secondary metabolites (map01110)

Name of this compound: Sideretin
KEGG compound C22007
Also called: 5,7,8-Trihydroxy-6-methoxy-2H-chromen-2-one

## Comment
reduced form

## Cross-references
PubChem: 384585067
